Pathway figure: Requirement for C3G-dependent Rap1 activation for cell adhesion and embryogenesis
Paper: Requirement for C3G-dependent Rap1 activation for cell adhesion and embryogenesis. Yusuke Ohba, et al. EMBO J. 2001 Jul 2;20(13):3333-3341. PMC125518
Possible Homo sapiens genes, matched automatically to the figure's text: CDC25B, CDC25A, TERF2IP, CDC25C, RAPGEF1

Caption: Fig. 7. A model for the role of C3G–Rap1 signaling pathway in cell attachment and cell spreading. In mouse embryonic fibroblasts, Rap1 is activated by C3G upon cell attachment, irrespective of the substratum. The activated Rap1 triggers an inside-out signal of integrin to induce cell adhesion, which requires specific interaction between integrin and extracellular matrices. SH2, SH3, Pro and CDC25 indicate Src homology 2, Src homology 3, proline-rich and yeast CDC25 homology domains, respectively.
